Pathway figure: Proposed regulatory mechanism of the Fbw7-XBP1s axis pathway
Paper: A negative feedback loop between XBP1 and Fbw7 regulates cancer development. Unbin Chae, et al. Oncogenesis. 2019 Mar;8(3):12. PMC6381103, F7
Possible Homo sapiens genes, matched automatically to the figure's text: JUND, JUN, FOSL2, MYC, FBXW7, FOS, FOSL1, E2F1, FOSB, JUNB, NFKB1

Caption: A proposed regulatory mechanism of the Fbw7-XBP1s axis pathway
